Organism: Homo sapiens

Receptors in cell-cell communication lists:
- [this ligand] (Protocadherin gamma-A3): listed by CellChatDB v2, ConnectomeDB2025; PCDH signalling; cell-cell contact; inferred from the human pair; PMID 35253643, 32694982, 20679223, 25171406, 27068704

Ligand: PCDHGA3
Protein name: Protocadherin gamma-A3